TPP regulon
Francisella philomiragia subsp. philomiragia ATCC 25017, RegPrecise 3

Biological process: Thiamine biosynthesis
Effector: Thiamine pyrophosphate
Regulator family: RF00059
Regulog: TPP - Francisellaceae
Regulator type: RNA regulatory element
Size: 7 genes in 2 operons
Method: comparative genomics reconstruction; positions are relative to the first gene's start codon

Regulated operons:
Operon PF04193
  Element: GAAGACAACAGGGGT... at -162 (score 57.6)
  PF04193 (Fphi_1693): Predicted thiamine transporter, Francisella-specific
Operon thiC-thiO-thiS-thiG-thiDE-thiF
  Element: ACCGAAAACACAGGG... at -198 (score 66.5)
  thiC (Fphi_0090): Thiamin biosynthesis protein ThiC
  thiO (Fphi_0089): Glycine oxidase ThiO (EC 1.4.3.19)
  thiS (Fphi_1923): Sulfur carrier protein ThiS
  thiG (Fphi_0088): Thiazole biosynthesis protein ThiG
  thiDE (Fphi_0087): Phosphomethylpyrimidine kinase (EC 2.7.4.7) / Thiamin-phosphate pyrophosphorylase (EC 2.5.1.3)
  thiF (Fphi_0086): Sulfur carrier protein adenylyltransferase ThiF
